TMED2 (transmembrane emp24 domain trafficking protein 2)
Signalling relations curated in SPIKE. Organism: Homo sapiens.

- Interacts with: TMED10 (Y2H) [PMID 16641999, 17145710]; MCC (Y2H) [PMID 17145710]; NCSTN (Y2H) [PMID 17145710]; VHL (Y2H) [PMID 17145710]; HLA-B (Y2H) [PMID 17145710, 17353931]